Illustrative schematic of the ENPP1 ATPase cycle
Kinetic mechanism of ENPP1 ATPase: Implications for aberrant calcification disorders and enzyme replacement therapy. Marisa M. Michalchik, et al. J Biol Chem. 2025 Sep;301(9). PMC12446537, F8

Illustrative schematic of the ENPP1 ATPase cycle. A simplified version of the ENPP1 ATPase scheme highlighting the key features of the cycle: rapid chemistry and PPi product release with rate limiting AMP product release. Transition 1 is representative of formation of the stably bound E∙ATP state through the formation of an initial collision complex ((E∙ATP); Fig. 2), so that the observed forward rate constant is k+T/KT,c. Transitions 2 to 4 represent rapid ATP cleavage & formation of the nucleotidylated E−AMP intermediate (Kcleavage), PPi release (KPPi), and E−AMP hydrolysis to form the E∙AMP state (Khydrolysis). Transition 5, like transition 1, represents formation of the E∙AMP collision complex and the stably bound E∙AMP state, so that the observed forward rate constant for AMP binding is k+AMP/KAMP,c. Transition 6 represents isomerization to the off-pathway E∙AMP′ state (KAMP′). The solid green arrow highlights the fact that transitions 2 to 4 occur so rapidly that ATP is essentially instantaneously converted to AMP upon binding. Isomerization to the off-pathway E∙AMP′ state prolongs the lifetime of the AMP product-bound states, contributing to slow overall product release and limiting the rate of cycling. Created in BioRender. Michalchik, M. (2025) https://BioRender.com/e92o051. ENPP1, ectonucleotide pyrophosphatase phosphodiesterase 1

Possible Homo sapiens genes, matched automatically to the figure's text: APRT, MFAP1, ENPP1, FASTK, FOXD3-AS1, ATP8A2, PPA1, NPY4R, NPY4R2
